Rice starch (JP18)
KEGG drug D05254
Also called: Starch, rice (NF)

## Properties
Source: Oryza sativa

## Efficacy
Pharmaceutic aid (vehicle)

## Classification
Crude drugs > Monocot plants > Poaceae (grass family)
Drugs listed in the Japanese Pharmacopoeia > Chemicals

## Comment
Poaceae (grass family) Oryza sativa seed

## Cross-references
CAS: 9005-25-8
PubChem: 17398258
NIKKAJI: J203.726B J203.727K J203.739D J203.741F
